N1c-N1d:*-O3a:C1a+C1a+C8y-C1a+C1a+C8y
KEGG reaction class RC00907 (atom-type changes at the reaction centre, the different atoms and the matched atoms)

Substrate-product pairs:
  N,N-Dimethylaniline N-oxide / N,N-Dimethylaniline

Reactions:
  N,N-Dimethylaniline + Oxygen + NADPH + H+ <=> N,N-Dimethylaniline N-oxide + NADP+ + H2O (R03344)
